A lipid-related gene of Rattus norvegicus (LIPID MAPS Proteome Database).

EC Number: 3.1.4.11
Summary: mediates signal transduction by generating two second messenger molecules, inositol 1,4,5-trisphosphate (IP) and diacylglycerol, from phosphatidylinositol 4,5-bisphosphate (PIP) [RGD, Feb 2006]
Catalytic Activity: 1-phosphatidyl-1D-myo-inositol 4,5- bisphosphate + H(2)O = 1D-myo-inositol 1,4,5-trisphosphate + diacylglycerol. {ECO:0000269 PubMed:8550568, ECO:0000269 PubMed:8550586}.
Cofactor: Name=Ca(2+); Xref=ChEBI:CHEBI:29108; Evidence= ; Note=Binds 3 Ca(2+) ions per subunit. Two of the Ca(2+) ions are bound to the C2 domain. ;
Function: Hydrolyzes the phosphatidylinositol 4,5-bisphosphate (PIP2) to generate 2 second messenger molecules diacylglycerol (DAG) and inositol 1,4,5-trisphosphate (IP3). DAG mediates the activation of protein kinase C (PKC), while IP3 releases Ca(2+) from intracellular stores. Required for acrosome reaction in sperm during fertilization, probably by acting as an important enzyme for intracellular Ca(2+) mobilization in the zona pellucida- induced acrosome reaction. May play a role in cell growth. Modulates the liver regeneration in cooperation with nuclear PKC. Overexpression up-regulates the Erk signaling pathway and proliferation. Isoform 4 has no enzyme activity and acts as a negative regulator of phospholipases C, with a preference for PLC- delta family
Induction: By serum treatment
Similarity: Contains 1 C2 domain. {ECO:0000255 PROSITE- ProRule:PRU00041}.
Similarity: Contains 1 PH domain. {ECO:0000255 PROSITE- ProRule:PRU00145}.
Similarity: Contains 1 PI-PLC X-box domain. {ECO:0000255 PROSITE- ProRule:PRU00270}.
Similarity: Contains 1 PI-PLC Y-box domain. {ECO:0000255 PROSITE- ProRule:PRU00271}.
Similarity: Contains 3 EF-hand domains. {ECO:0000255 PROSITE- ProRule:PRU00448}.
Subcellular Location: Endomembrane system; Peripheral membrane protein. Nucleus. Cytoplasm. Endoplasmic reticulum. Note=Localizes primarily to intracellular membranes mostly to the endoplasmic reticulum.
Subunit: Interacts with GRIP1
Tissue Specificity: Present at high level in testis. Also present in brain > skeletal muscle > thyroid gland > stomach > thymus > aorta > heart (at protein level). Highly expressed in regenerating liver. Isoform 4 is weakly expressed compared to other isoforms but is expressed at high level in some neural cells
KEGG pathways: Calcium signaling pathway; Inositol phosphate metabolism; Inositol phosphate metabolism, PI=> PIP2 => Ins(1,4,5)P3 => Ins(1,3,4,5)P4; Metabolic pathways; Phosphatidylinositol signaling system; Thyroid hormone signaling pathway
GO function: calcium ion binding (IEA); phosphatidylinositol phospholipase C activity (IDA); signal transducer activity (IEA)
GO process: acrosome reaction (IEA); intracellular signal transduction (TAS); lipid catabolic process (IEA); phosphatidylinositol metabolic process (IEA)
GO component: endoplasmic reticulum (IEA); membrane (IEA); nucleus (IEA)
Domains: 1-phosphatidylinositol 4,5-bisphosphate phosphodiesterase delta-4; C2 domain; EF-Hand 1, calcium-binding site; EF-hand domain; EF-hand domain pair; PLC-like phosphodiesterase, TIM beta/alpha-barrel domain; Phosphoinositide phospholipase C family; Phospholipase C, phosphatidylinositol-specific , X domain; Phospholipase C, phosphatidylinositol-specific, Y domain; Phospholipase C, phosphoinositol-specific, EF-hand-like; Pleckstrin homology domain; Pleckstrin homology-like domain

The entry described above is Plcd4, phospholipase C, delta 4 (Rattus norvegicus).